MNXR123619: trans-delta2-cis,cis-delta17,29-C48:3-[acyl-carrier protein] reductase

Reaction: NADH (MNXM10) + O-[S-(2E,17Z,29Z-octatetracontatrienoylpantetheine)-4'-phosphoryl]-L-serine residue (MNXM13111) + H(+) (MNXM1) = O-[S-(17Z,29Z-octatetracontadienoylpantetheine)-4'-phosphoryl]-L-serine residue (MNXM11032) + NAD(+) (MNXM8)
Mass and charge balanced.
Compounds:
- NADH (MNXM10; chebi:57945), C21H27N7O14P2, charge -2, SMILES NC(=O)C1=CN([C@@H]2O[C@H](COP(=O)([O-])OP(=O)([O-])OC[C@H]3O[C@@H](N4C=NC5=C4N=CN=C5N)[C@H](O)[C@@H]3O)[C@@H](O)[C@H]2O)C=CC1
- O-[S-(2E,17Z,29Z-octatetracontatrienoylpantetheine)-4'-phosphoryl]-L-serine residue (MNXM13111; chebi:87909), C62H113N3O9PS*2, charge -1, SMILES [*]N[C@@H](COP(=O)([O-])OCC(C)(C)[C@@H](O)C(=O)NCCC(=O)NCCSC(=O)/C=C/CCCCCCCCCCCCC/C=C\CCCCCCCCCC/C=C\CCCCCCCCCCCCCCCCCC)C([*])=O
- H(+) (MNXM1; mnx:PROTON), H, charge 1, SMILES [H+]
- O-[S-(17Z,29Z-octatetracontadienoylpantetheine)-4'-phosphoryl]-L-serine residue (MNXM11032; chebi:87911), C62H115N3O9PS*2, charge -1, SMILES [*]N[C@@H](COP(=O)([O-])OCC(C)(C)[C@@H](O)C(=O)NCCC(=O)NCCSC(=O)CCCCCCCCCCCCCCC/C=C\CCCCCCCCCC/C=C\CCCCCCCCCCCCCCCCCC)C([*])=O
- NAD(+) (MNXM8; chebi:57540), C21H26N7O14P2, charge -1, SMILES NC(=O)C1=CC=C[N+]([C@@H]2O[C@H](COP(=O)([O-])OP(=O)([O-])OC[C@H]3O[C@@H](N4C=NC5=C4N=CN=C5N)[C@H](O)[C@@H]3O)[C@@H](O)[C@H]2O)=C1
EC numbers: 1.3.1.10 (enoyl-[acyl-carrier-protein] reductase (NADPH, Si-specific)); 1.3.1.118 (meromycolic acid enoyl-[acyl-carrier-protein] reductase)

The same reaction in each source database:
- MetaCyc RXN1G-820 (trans-delta2-cis,cis-delta17,29-C48:3-[acyl-carrier protein] reductase): a cis,cis-delta17,29-C48:2-[acp] + NAD+ <= a trans-delta2-cis,cis-delta17,29-C48:3-[acp] + NADH + H+
- ModelSEED rxn26705 (trans-delta2-cis,cis-delta17,29-C48:3-[acyl-carrier protein] reductase (NADPH, B-specific); RXN1G-820.c; trans-delta2-cis,cis-delta17,29-C48:3-[acyl-carrier protein] reductase): NADH + H+ + a trans-delta2-cis,cis-delta17,29-C48:3-[acp] = NAD + a cis,cis-delta17,29-C48:2-[acp]
- ModelSEED rxn38654 (trans-delta2-cis,cis-delta17,29-C48:3-[acyl-carrier protein] reductase (NADPH, B-specific); RXN1G-820.d; trans-delta2-cis,cis-delta17,29-C48:3-[acyl-carrier protein] reductase): NADH + H+ + a trans-delta2-cis,cis-delta17,29-C48:3-[acp] = NAD + a cis,cis-delta17,29-C48:2-[acp]
